teixobactin biosynthetic gene cluster from Eleftheria terrae (MIBiG BGC0001207)

Organism: Eleftheria terrae (NCBI taxon 1597781)
Biosynthetic class: NRPS, Type I
Locus: KP006601.1
Annotation: completeness unknown, quality questionable.

Compounds
- teixobactin: C58H95N15O15, 1241.7132 Da; class Depsipeptide; SMILES CC[C@H](C)[C@H](NC(=O)[C@@H](CC1=CC=CC=C1)NC)C(=O)N[C@@H](CO)C(=O)N[C@H](CCC(N)=O)C(=O)N[C@H]([C@H](C)CC)C(=O)N[C@@H]([C@@H](C)CC)C(=O)N[C@@H](CO)C(=O)N[C@@H]1[C@H](C)OC(=O)[C@@H](NC(=O)[C@H](C[C@H]2CN=C(N)N2)NC(=O)[C@H](C)NC1=O)[C@@H](C)CC; bioactivity: antibacterial; structure evidence: NMR [doi:10.1038/nature14098]; database ids pubchem:86341926, npatlas:NPA013751

Assembly line
Modules named Unk have no recorded position, so they may be out of order or listed twice.
Module Unk01 on AJF34463.1 (NRPS type1): adenylation selecting phenylalanine [Structure-based inference; Sequence-based prediction]
Module Unk02 on AJF34463.1 (NRPS type1): adenylation selecting isoleucine [Structure-based inference; Sequence-based prediction]
Module Unk03 on AJF34463.1 (NRPS type1): adenylation selecting serine [Structure-based inference; Sequence-based prediction]
Module Unk04 on AJF34463.1 (NRPS type1): adenylation selecting glutamine [Structure-based inference; Sequence-based prediction]
Module Unk05 on AJF34463.1 (NRPS type1): adenylation selecting isoleucine [Structure-based inference; Sequence-based prediction]
Module Unk06 on AJF34463.1 (NRPS type1): adenylation selecting isoleucine [Structure-based inference; Sequence-based prediction]
Module Unk07 on AJF34464.1 (NRPS type1): adenylation selecting serine [Structure-based inference; Sequence-based prediction]
Module Unk08 on AJF34464.1 (NRPS type1): adenylation selecting threonine [Structure-based inference; Sequence-based prediction]
Module Unk09 on AJF34464.1 (NRPS type1): adenylation selecting alanine [Structure-based inference; Sequence-based prediction]
Module Unk10 on AJF34464.1 (NRPS type1): adenylation selecting enduracididine [Structure-based inference [PMID 25561178]]
Module Unk11 on AJF34464.1 (NRPS type1): adenylation selecting isoleucine [Structure-based inference; Sequence-based prediction]

Genes, in cluster order
- AJF34459.1: superoxide dismutase
- AJF34460.1: outer membrane protein. predicted role: transport
- AJF34461.1: RND family efflux transporter MFP subunit. predicted role: transport
- AJF34462.1: acriflavin resistance protein. predicted role: transport
- AJF34463.1: Txo1. predicted role: biosynthetic; domain order AMP-binding - nMT - PCP - Condensation_Dual - AMP-binding - PCP - Condensation_LCL - AMP-binding - PCP - Condensation_LCL - AMP-binding - PCP - Condensation_Dual - AMP-binding - PCP - Condensation_Dual - AMP-binding - PCP
- AJF34464.1: Txo2. predicted role: biosynthetic; domain order Condensation_LCL - AMP-binding - PCP - Condensation_LCL - Condensation_LCL - AMP-binding - PCP - Condensation_Dual - AMP-binding - PCP - Condensation_LCL - AMP-binding - PCP - Condensation_LCL - AMP-binding - PCP - Thioesterase - Thioesterase
- AJF34465.1: ABC transporter. predicted role: transport
- AJF34466.1: fatty acid desaturase
- AJF34467.1: cystathione beta lyase. predicted role: biosynthetic, additional
- AJF34468.1: hypothetical protein

References: PMID 25561178, doi:10.1038/nature14098